A compound

[Properties]
  Formula: C31H29N5O4
  Exact mass: 535.2220
  Mol weight: 535.59

[Pathways]
  Benzodiazepine family (map07117)

Name of this compound: Asperlicin
KEGG compound C11688

[Cross-references]
  CAS: 93413-04-8
  PubChem: 13853
  ChEBI: 2880
  KNApSAcK: C00017731
  NIKKAJI: J41.423I
